Vmn1r78 (MGI:MGI:2159646)
GO-CAM causal activity model. Organism: Mus musculus.

Annotated activities:
- Vmn1r78 acts causally upstream of or within response to pheromone [sequence similarity: PMID 11802169]
- Vmn1r78 has pheromone binding [sequence similarity: PMID 11802169]
- Vmn1r78 has pheromone receptor activity [sequence similarity: PMID 11802169]
Other statements:
- Vmn1r78 (located in plasma membrane) [sequence similarity: PMID 11802169]